A compound

[Properties]
  Formula: C5H13ClN
  Exact mass: 122.0737
  Mol weight: 122.62

[Classification]
  Pesticides > Pesticides > Plant growth regulators > Growth inhibitors / retardants

This compound is Chlormequat.
KEGG compound C18585

[Cross-references]
  CAS: 7003-89-6
  PubChem: 124489259
